Automatic matches of the figure's words to Homo sapiens gene names (unchecked): FADD, TRADD, TRAF2, IL1R1, MADD, MYD88, IRAK4, IRAK2, MAP3K7, IRAK3, IRAK1, JAK3, STAT3, STAT1, IFNGR1, JAK2, IFNGR2

Caption: Molecular mechanisms of CRS from TNF/NF-κB, IL-1/NF-κB, IL-6/JAK-STAT, and INF-γ/JAK-STAT pathway
Paper: Signaling pathways in the regulation of cytokine release syndrome in human diseases and intervention therapy. Xia Li, et al. Signal Transduct Target Ther. 2021;6:367. PMC8526712, F5
Pathway figure: Signaling pathways in the regulation of cytokine release syndrome in human diseases and intervention therapy
